Rlbp1 (MGI:MGI:97930)
Organism: Mus musculus
Type: Gene Ontology causal activity model

Annotated activities:
- Rlbp1 has 11-cis retinal binding [direct assay: PMID 9326942]